kelch-like protein 33
KEGG ortholog K13957
Symbol: KLHL33

Functional classification:
KEGG Orthology (KO) > Brite Hierarchies > Protein families: genetic information processing > Ubiquitin system
Ubiquitin system > Ubiquitin ligases (E3) > Multi subunit type E3 > Cul3 complex > Adoptor and target recognizing subunit (BTB)

Genes in model organisms:
Homo sapiens (human): KLHL33
Mus musculus (house mouse): Klhl33
Rattus norvegicus (rat): Klhl33
Danio rerio (zebrafish): si:ch211-63p21.8

References:
Dhanoa BS et al. Update on the Kelch-like (KLHL) gene family. Hum Genomics 7:13 (2013) doi:10.1186/1479-7364-7-13
